NHLH2 (Homo sapiens): relations recorded in Comparative Toxicogenomics Database
Pathway Commons computed the links between genes from records about chemicals. Many just mean that two genes share a chemical or a treatment in the cited papers.

NHLH2 has its expression controlled by NOG [PMID 27188386].
NHLH2 is affected by CGP 52608 [PMID 28238834]; S-(1,2-dichlorovinyl)-L-cysteine [PMID 35811015]; acrylamide [PMID 32763439]; aflatoxin B1 [PMID 27153756]; benzo[a]pyrene [PMID 27901495]; dorsomorphin [PMID 27188386]; entinostat [PMID 26272509, 27188386]; lipopolysaccharide [PMID 35811015]; mercury dibromide [PMID 26272509, 27188386]; methylmercury chloride [PMID 23179753, 26272509, 27188386, 28001369]; nickel atom [PMID 24768652]; p-chloromercuribenzoic acid [PMID 26272509, 27188386]; silicon dioxide [PMID 25351596]; triclosan [PMID 30510588]; valproic acid [PMID 23179753, 25979313, 27188386].
NHLH2 is in a complex with RORA.